Relations of Homo sapiens MFSD13A in Comparative Toxicogenomics Database, through Pathway Commons
This database curates links between chemicals and genes. Its gene-to-gene pairs are inferred by rule, often only because both genes are linked to the same chemical, so the cited papers may not show a direct effect.

MFSD13A has its expression controlled by INS [PMID 28628672].
MFSD13A is affected by 2,3,7,8-tetrachlorodibenzodioxine [PMID 21296121, 26290441]; 3-isobutyl-1-methyl-7H-xanthine [PMID 28628672]; Arsenic [PMID 25304211]; Copper [PMID 20971185]; N(alpha)-methyl-L-tryptophan [PMID 31054353]; acrylamide [PMID 32763439]; benzo[a]pyrene [PMID 27901495, 30157460]; bisphenol F [PMID 28628672]; copper(II) sulfate [PMID 19549813]; crocidolite asbestos [PMID 25351596]; cyclosporin A [PMID 20106945]; dexamethasone [PMID 28628672]; formaldehyde [PMID 23649840]; hydrogen peroxide [PMID 20044591]; indometacin [PMID 28628672]; paracetamol [PMID 29067470, 33387578]; silicon dioxide [PMID 25351596]; sodium arsenite [PMID 29319823, 34032870].